Target: KIF18A
Organism: Homo sapiens
Identifier: Q8NI77
Protein name: Kinesin-like protein KIF18A

Regulation collected from pathway and interaction resources:
- ANAPC1+ANAPC10+ANAPC11+ANAPC13+ANAPC2+ANAPC4+ANAPC5+ANAPC7+CDC16+CDC23+CDC26+CDC27 complex inhibits KIF18A [SIGNOR; PMID 24510915]
- ESR1 (Estrogen receptor) induces transcription of KIF18A [ExTRI, NTNU.Curated, PAZAR, DoRothEA confidence D; PMID 19636373]
- JUN (Transcription factor Jun) induces transcription of KIF18A [ExTRI, NTNU.Curated; PMID 19636373]
- Binding partners, no direction known: ANAPC4 [HINT, IntAct; PMID 23288039, 35271311]; PPP1CA [HINT, HPRD, IntAct, Lit-BM-17, SPIKE; PMID 33961781, 15231748, 26186194, 27173435]

Intercellular roles and location: intracellular